HAT2 (SGD:S000000782)
GO-CAM causal activity model. Organism: Saccharomyces cerevisiae S288C.

Annotated activities:
- HAT2 has histone binding [direct assay: PMID 8858151]
- HAT2 acts in subtelomeric heterochromatin formation [genetic interaction: PMID 10982821]
- HAT2 acts in chromatin organization [direct assay: PMID 8858151]
Other statements:
- HAT2 (contributes to histone acetyltransferase activity (input HAT1)) [mutant phenotype: PMID 8858151]
- HAT2 (contributes to histone acetyltransferase activity) [mutant phenotype: PMID 9575221]
- HAT2 (located in cytoplasm) [direct assay: PMID 8858151]
- HAT2 (located in nucleus) [direct assay: PMID 9575221]
- HAT2 (part of histone acetyltransferase complex) [physical interaction: PMID 8858151]